MNXR187208: reaction in the MetaNetX namespace

Reaction: 11-hydroxydodecanoate + Flavin + H2O = dodecanoate + Reduced flavin + O2
Not balanced or not checked.
Compounds:
- 11-hydroxydodecanoate (MNXM22530; chebi:76628), C12H23O3, charge -1, SMILES CC(O)CCCCCCCCCC(=O)[O-]
- Flavin (MNXM729101; seedM:cpd11630), C12H9N4O2*, charge 0, SMILES [*]N1C2=CC(C)=C(C)C=C2N=C2C(=O)NC(=O)N=C21
- H2O (WATER; mnx:WATER), H2O, charge 0, SMILES [H]O[H]
- dodecanoate (MNXM402; chebi:18262), C12H23O2, charge -1, SMILES CCCCCCCCCCCC(=O)[O-]
- Reduced flavin (MNXM728242; seedM:cpd21035), C12H11N4O2*, charge 0, SMILES [*]N1C2=CC(C)=C(C)C=C2NC2C(=O)NC(=O)N=C21
- O2 (MNXM735438; chebi:15379), O2, charge 0, SMILES O=O

The same reaction in each source database:
- ModelSEED rxn46999: O2 + ddca + Reduced flavin = H2O + H+ + Flavin + omega-1 laurate
